DUSP4
Organism: Homo sapiens
Identifier: Q13115
Protein name: Dual specificity protein phosphatase 4

Regulation collected from pathway and interaction resources:
MAPK1 (Mitogen-activated protein kinase 1) acts on DUSP4 [HINT, HPRD, HuRI, IntAct, PhosphoPoint; PMID 16038800, 27880917, 7535768, 32296183]
MAPK14 (Mitogen-activated protein kinase 14) activates DUSP4 [HINT, HPRD, PhosphoPoint, SPIKE, Wang; PMID 11387337, 16038800, 16189514]
MAPK9 (Mitogen-activated protein kinase 9) acts on DUSP4 [HPRD, HuRI, IntAct, PhosphoPoint; PMID 8626452, 25241761, 32296183]
MAPK3 (Mitogen-activated protein kinase 3) activates DUSP4 [HINT, HPRD, InnateDB, PhosphoPoint, PhosphoSite, Wang; PMID 11387337, 7535768]
MAPK8 (Mitogen-activated protein kinase 8) activates DUSP4 [HINT, HPRD, PhosphoPoint, Wang; PMID 11387337, 16038800]
EGR1 (Early growth response protein 1) activates DUSP4 [SPIKE; PMID 11165042]
Signalling regulators without a cited paper, each activates DUSP4: TP53 [Wang]
EGR1 (Early growth response protein 1) induces transcription of DUSP4 [ExTRI, NTNU.Curated, RegNetwork, TRED, DoRothEA confidence D; PMID 11591707, 16849326]
HOXA10 (Homeobox protein Hox-A10) induces transcription of DUSP4 [ExTRI, NTNU.Curated; PMID 17430893, 19022774]
CREM (cAMP-responsive element modulator) represses transcription of DUSP4 [TRRUST, DoRothEA confidence D; PMID 21325296]
E2F1 (Transcription factor E2F1) induces transcription of DUSP4 [ExTRI, NTNU.Curated, PAZAR, ReMap, RegNetwork, TRED, DoRothEA confidence A; PMID 17452331]
FOXO1 (Forkhead box protein O1) represses transcription of DUSP4 [HOCOMOCO, TFactS, DoRothEA confidence A; PMID 12351634]
FOXP3 (Forkhead box protein P3) regulates transcription of DUSP4 [HTRIdb; PMID 20554955]
TP53 (Cellular tumor antigen p53) induces transcription of DUSP4 [ExTRI, NTNU.Curated; PMID 16778175]
hsa-miR-185 targets the mRNA of DUSP4 [miRTarBase; PMID 24014023]
hsa-miR-26a-5p targets the mRNA of DUSP4 [miRTarBase; PMID 25877859]
Phosphorylation at Ser386 by MAPK3 [PhosphoSite]
Phosphorylation at Ser391 by MAPK3 [PhosphoSite]

Intercellular roles and location: intracellular
SignaLink pathways: Receptor tyrosine kinase